The transforming growth factorB1/Smad signaling pathway
Lower energy radial shock wave therapy improves characteristics of hypertrophic scar in a rabbit ear model. Jing-Chun Zhao, et al. Exp Ther Med. 2018 Jan;15(1):933-939. PMC5772977, Figure 1

Schematic illustration of the transforming growth factor-β1/Smad signaling pathway.

Text mining of the figure suggests these Homo sapiens genes: SMAD7, SMAD2, SMAD3, SMAD6, SMAD5, SMAD1, SMAD4
